Automatic matches of the figure's words to Homo sapiens gene names (unchecked): GADD45G, CDC25B, MAPK1, MAPK3, MAPK11, MAPK12, MAPK13, MAPK14, MAPK8, MAPK9, MAPK10, CRK, AIMP2, GRAP2, AHSA1, POLDIP2, DPYSL2, TUBD1, TUBE1, TUBA1A, TUBA1B, TUBA1C, TUBA3C, TUBA3D, TUBA3E, TUBA4A, TUBA8, TUBAL3, TUBB, TUBB1, TUBB2A, TUBB2B, TUBB3, TUBB4A, TUBB4B, TUBB6, TUBG1, TUBG2

Caption: Conceptual diagram of the research results(A) Schematic of the major results. The GADD45G/p38 MAPK/CDC25B signaling pathway promotes microtubule polymerization via dephosphorylation of CRMP2 and elongates neurites in human neurons. RK-682 promotes microtubule polymerization and elongates neurites by increasing the activity of p38 MAPK/CDC25B signaling.
Paper: The GADD45G/p38 MAPK/CDC25B signaling pathway enhances neurite outgrowth by promoting microtubule polymerization. Yoshitaka Kase, et al. iScience. 2022 Apr 15;25(4):104089. PMC9042895, F7
Pathway figure: GADD45G/p38 MAPK/CDC25B signaling pathway enhances neurite outgrowth by promoting microtubule polymerization
